Disease: Ebola disease
KEGG disease H00283
Also called: Ebola hemorrhagic fever
Category: Viral infectious disease

Ebola disease, also known as Ebola hemorrhagic fever, is a deadly infectious disease caused by ebolaviruses within the genus Ebolavirus in the family Filoviridae of -ssRNA viruses. Four ebolavirus are known to cause Ebola, and a related virus in Filoviridae causes Marburg disease. The first ebolavirus was discovered in 1976 in South Sudan.

[Pathogens]
- Zaire ebolavirus (Zaire, 1976)
- Sudan ebolavirus (Sudan, 1976)
- Tai Forest ebolavirus (Cote d'Ivoire, 1994)
- Bundibugyo virus (Uganda, 2007)

[Drugs]
- Ansuvimab
- Atoltivimab, maftivimab and odesivimab

[Classification]
- Human diseases in ICD-11 classification > 01 Certain infectious or parasitic diseases > Certain zoonotic viral diseases > 1D60  Filovirus disease
- Genome-based classification of infectious diseases > Viral infections > Infections caused by -ssRNA viruses
- Infectious diseases by law in Japan [br08406.html]
- Specified pathogens by law in Japan [br08416.html]

[Cross-references]
- ICD-11: 1D60.0
- MeSH: D019142
- MedlinePlus: 001339

[References]
- Feldmann H and Geisbert TW. Ebola haemorrhagic fever. Lancet 377:849-62 (2011) doi:10.1016/S0140-6736(10)60667-8
- Bruce J and Brysiewicz P. Ebola fever: the African emergency. Int J Trauma Nurs 8:36-41 (2002) doi:10.1067/mtn.2002.123083
